Tryptophan catabolic process 2 (Mouse)
GO-CAM causal activity model. Organism: Mus musculus.

Activities in causal order:
1. L-tryptophan transmembrane transporter activity, enabled by Slc7a5 [PMID 25450809]
   ends in: cytosol
   occurs in: plasma membrane [PMID 25450809]
   part of: L-tryptophan transmembrane transport [PMID 25450809]
   primary input: L-tryptophan zwitterion
   starts from: extracellular region
   provides input for step 3 (Ido1 L-tryptophan 2,3-dioxygenase activity); step 2 (Tdo2 L-tryptophan 2,3-dioxygenase activity)
2. L-tryptophan 2,3-dioxygenase activity, enabled by Tdo2 [PMID 19323847, PMID 29959909]
   L-tryptophan zwitterion + dioxygen => N-formylkynurenine
   occurs in: cytosol [PMID 29959909, PMID 34529208]
   part of: L-tryptophan catabolic process [PMID 19323847]
   provides input for step 4 (Afmid arylformamidase activity)
3. L-tryptophan 2,3-dioxygenase activity, enabled by Ido1 [PMID 11751753]
   dioxygen + L-tryptophan zwitterion => N-formylkynurenine
   occurs in: cytosol [PMID 19741271]
   part of: L-tryptophan catabolic process [PMID 11751753]
   provides input for step 4 (Afmid arylformamidase activity)
4. arylformamidase activity, enabled by Afmid [PMID 15866519]
   water + N-formylkynurenine => formate + L-kynurenine
   occurs in: cytosol [PMID 15866519]
   part of: L-tryptophan catabolic process [PMID 15866519]
   provides input for step 5 (Kyat3 L-kynurenine:2-oxoglutarate transaminase activity)
5. L-kynurenine:2-oxoglutarate transaminase activity, enabled by Kyat3 [PMID 19029248]
   pyruvate + L-kynurenine => kynurenic acid + water + L-glutamate(1-)
   occurs in: cytosol [PMID 19029248]
   part of: kynurenic acid biosynthetic process (part of L-tryptophan catabolic process) [PMID 19029248]

Gene products: Afmid, Ido1, Kyat3, Slc7a5, Tdo2